Venous Thromboembolism
Organism: Homo sapiens
Source: DisGeNet, disease

Members (8):
F2, F5, FGA, PLAT, PROC, SERPINC1, SERPIND1, TNF